Nitrate/nitrite sensor protein narX (narX, PA3878)

Organism: Pseudomonas aeruginosa PAO1
Location: Cell inner membrane; Multi-pass membrane protein
General function: Signal transduction mechanisms
Specific function: Acts as a sensor for nitrate/nitrite and transduces signal of nitrate availability to the narL protein and of both nitrate/nitrite to the narP protein. NarX probably activates narL and narP by phosphorylation in the presence of nitrate. NarX also plays a negative role in controlling narL activity, probably through dephosphorylation in the absence of nitrate

Reactions:
Adenosine triphosphate + protein L-histidine => ADP + protein N-phospho-L-histidine

Metabolites:
Adenosine triphosphate; ADP

Gene Ontology:
Component: cell part; integral to membrane; intrinsic to membrane; membrane; membrane part
Function: adenyl nucleotide binding; adenyl ribonucleotide binding; ATP binding; binding; catalytic activity; kinase activity; molecular transducer activity; nucleoside binding; protein binding; protein dimerization activity; protein histidine kinase activity; protein kinase activity; purine nucleoside binding; signal transducer activity; transferase activity; transferase activity, transferring phosphorus-containing groups; two-component sensor activity
Process: biological regulation; cellular metabolic process; metabolic process; peptidyl-histidine phosphorylation; phosphate metabolic process; phosphorus metabolic process; phosphorylation; protein amino acid phosphorylation; regulation of biological process; regulation of cellular process; signal transduction; signal transmission; signaling process; two-component signal transduction system (phosphorelay)